A compound

Properties:
- Formula: C8H8O4
- Exact mass: 168.0423
- Mol weight: 168.15

The compound described above: 4-Hydroxypheoxyacetate
KEGG compound C03235

Cross-references:
- PubChem: 6105
- ChEBI: 1881
- NIKKAJI: J199.695I
